estrone sulfate
Danio rerio, Comparative Toxicogenomics Database, MeSH C017296

Interactions in context:
- SLC22A7B.1 protein binds to estrone sulfate (PMID 29030288)
- SLCO1D1 protein results in increased transport of estrone sulfate (PMID 26055554)
- SLCO1F2 protein alternative form results in increased transport of estrone sulfate (PMID 26055554)
- SLCO1F3 protein results in increased transport of estrone sulfate (PMID 26055554)
- SLCO1F4 protein alternative form results in increased transport of estrone sulfate (PMID 26055554)
